Reaction: H2O + O2 + 6-Deoxypenciclovir <-> H2O2 + Penciclovir (SABIO-RK)

Bos taurus: xanthine oxidase (EC 1.17.3.2), XDH (P80457). Source: In vitro oxidation of famciclovir and 6-deoxypenciclovir by aldehyde oxidase from human, guinea pig, rabbit, and rat liver (PMID 9224775).
  - H2O + 6-Deoxypenciclovir + O2 => H2O2 + Penciclovir; tissue milk; rate law Michaelis-Menten; pH 7, 37 °C; Vmax/Km(6-Deoxypenciclovir) 0.002867 l g^-1 s^-1, Vmax 2.583e-06 mol s^-1 g^-1, Km(6-Deoxypenciclovir) 0.0009 M
  - H2O + 6-Deoxypenciclovir + O2 => H2O2 + Penciclovir; tissue milk; rate law Michaelis-Menten; pH 7, 37 °C; Km(6-Deoxypenciclovir) 0.00104 M, Vmax 2.183e-06 mol s^-1 g^-1
Cavia porcellus: aldehyde oxidase (EC 1.2.3.1), AOX1 (H9TB17). Source: In vitro oxidation of famciclovir and 6-deoxypenciclovir by aldehyde oxidase from human, guinea pig, rabbit, and rat liver (PMID 9224775).
  - O2 + H2O + 6-Deoxypenciclovir => H2O2 + Penciclovir; tissue liver; rate law Michaelis-Menten; pH 7, 37 °C; Vmax/Km(6-Deoxypenciclovir) 0.0085 l g^-1 s^-1, Km(6-Deoxypenciclovir) 0.00041 ± 1e-05 M, Vmax 3.483e-06 ± 6.333e-07 mol s^-1 g^-1
  - H2O + O2 + 6-Deoxypenciclovir => H2O2 + Penciclovir; tissue liver; rate law Michaelis-Menten; pH 7, 37 °C; Km(6-Deoxypenciclovir) 0.00037 ± 7e-05 M, Vmax 2.633e-06 ± 8.667e-07 mol s^-1 g^-1
Homo sapiens: aldehyde oxidase (EC 1.2.3.1), AOX1 (Q06278). Source: In vitro oxidation of famciclovir and 6-deoxypenciclovir by aldehyde oxidase from human, guinea pig, rabbit, and rat liver (PMID 9224775).
  - 6-Deoxypenciclovir + H2O + O2 => H2O2 + Penciclovir; tissue liver; rate law Michaelis-Menten; pH 7, 37 °C; Vmax 2.667e-07 mol s^-1 g^-1, Km(6-Deoxypenciclovir) 0.00042 M, Vmax/Km(6-Deoxypenciclovir) 0.0006333 l g^-1 s^-1
Oryctolagus cuniculus: aldehyde oxidase (EC 1.2.3.1), AOX1 (P80456). Source: In vitro oxidation of famciclovir and 6-deoxypenciclovir by aldehyde oxidase from human, guinea pig, rabbit, and rat liver (PMID 9224775).
  - O2 + 6-Deoxypenciclovir + H2O => H2O2 + Penciclovir; tissue liver; rate law Michaelis-Menten; pH 7, 37 °C; Vmax/Km(6-Deoxypenciclovir) 0.004317 l g^-1 s^-1, Km(6-Deoxypenciclovir) 0.00044 M, Vmax 1.9e-06 mol s^-1 g^-1
Rattus norvegicus: xanthine oxidase (EC 1.17.3.2), Xdh (P22985). Source: In vitro oxidation of famciclovir and 6-deoxypenciclovir by aldehyde oxidase from human, guinea pig, rabbit, and rat liver (PMID 9224775).
  - 6-Deoxypenciclovir + H2O + O2 => H2O2 + Penciclovir; tissue liver; rate law Michaelis-Menten; pH 7, 37 °C; Km(6-Deoxypenciclovir) 0.00026 ± 1e-05 M, Vmax 6.667e-08 ± 3.333e-08 mol s^-1 g^-1, Vmax/Km(6-Deoxypenciclovir) 0.00025 l g^-1 s^-1
Rattus norvegicus: aldehyde oxidase (EC 1.2.3.1), Aox1 (Q9Z0U5). Source: In vitro oxidation of famciclovir and 6-deoxypenciclovir by aldehyde oxidase from human, guinea pig, rabbit, and rat liver (PMID 9224775).
  - 6-Deoxypenciclovir + H2O + O2 => Penciclovir + H2O2; tissue liver; rate law Michaelis-Menten; pH 7, 37 °C; Vmax/Km(6-Deoxypenciclovir) 0.001167 l g^-1 s^-1, Km(6-Deoxypenciclovir) 0.00037 ± 5e-05 M, Vmax 4.333e-07 ± 1e-07 mol s^-1 g^-1